A KEGG ortholog group

The ortholog described above: ECM component-binding autotransporter adhesin
KEGG ortholog K19233
Symbol: btaF
